Integrated genetic and epigenetic analysis of childhood acute lymphoblastic leukemia
Integrated genetic and epigenetic analysis of childhood acute lymphoblastic leukemia. Maria E. Figueroa, et al. J Clin Invest. 2013 Jul 1;123(7):3099-3111. PMC3696550, F6

(A) Schematic representation of the BCR signaling pathway, which was significantly differentially methylated in B-ALL versus T-ALL (DAVID P = 0.00064). Genes that were hypomethylated or overexpressed in B-ALL are highlighted red; genes that were hypermethylated or silenced in B-ALL are highlighted green. (B) Schematic representation of the TCR signaling pathway (DAVID P = 0.029). Genes that were hypomethylated or overexpressed in T-ALL are highlighted red; genes that were hypermethylated or silenced in T-ALL are highlighted green.

Candidate Homo sapiens genes, from OCR of the figure and alias matching: BCR, CD22, RAC2, VAV1, VAV2, VAV3, NFATC1, BIK, PPP3R1, NFATC2, NFATC3, PPP3CB, NFATC4, GRB2, SOS2, MAPK1, FOS, MAPK3, RAF1, RASGRP3, KRAS, GC, FCGR2B, JUN, CARD11, BCL10, NFKB2, MALT1, PIK3CA, CD81, CD19, AKT1, AKT2, CHUK, PIK3CB, PIK3R2, PIK3R3, IKBKB, NFKBIB, AKT3, CTLA4, CBLB, CD3E, APC, NCK1, NCK2, PAK1, LAT, RHOA, TEC, PPP3CA, SOS1, PPP3CC, IFNG, CSF2, TNF, MAP3K7, CDK4, NFKB1, PIK3R1, NFKBIA, NFKBIE, PIK3CD, PIK3R5, PIK3CG, PDK1, GSK3B
